Pathway figure: From Bipotent Neuromesodermal Progenitors to Neural-Mesodermal Interactions during Embryonic Development
Paper: From Bipotent Neuromesodermal Progenitors to Neural-Mesodermal Interactions during Embryonic Development. Nitza Kahane, et al. Int J Mol Sci. 2021 Sep;22(17):9141. PMC8431582, F1
Automatic matches of the figure's words to Homo sapiens gene names (unchecked): WNT11, BMP4, WNT1, SLIT2, EDN3, ERBB3, NRG1

Caption: NC-mesoderm interactions. (A) Left side: The medial lip of the nascent dermomyotome (DM) controls the timing of NC delamination. In the early dorsal neural tube (NT), prior to the onset of NC emigration, levels of noggin are high, in part due to somite-derived FGF signaling, thereby inhibiting the activity of BMP4 and consequent NC delamination. During somite dissociation, decreasing FGF signaling results in reduced transcription of noggin in the dorsal NT. Consequently, inhibition on BMP4 is relieved, Wnt1 transcription is stimulated and NC emigration is set in motion. In parallel, increasing retinoic acid (RA) levels in the DM act upon the dorsal NT to induce Wnt1 and trigger NC cell emigration (purple cells). (A) Right side: The DM and later dermis influence the choice of pathways followed by NC cells. During the early stage of NC migration, DM cells express the secreted ligand Slit2, which acts upon Robo1/2-expressing NC cells (green) to prevent them from entering prematurely the dorsolateral pathway. At a later stage of migration, the Edn3 ligand, expressed in the somite-derived dermis and in the ectoderm attracts melanoblasts (yellow) that express the Ednrb2 receptor following delamination from the neural tube; this interaction guides them into the dorsolateral pathway. (B) Left side: The dorsal neural tube (NT) patterns the medial DM. NT-derived Bmp4 and Wnt1 signal the adjacent dorsal somite (S) to promote a medial identity, the development of the medial lip of the DM, and the expression of genes such as noggin and Wnt11, respectively. (B) Right side: Migrating NC cells regulate myogenesis. Migrating NC cells (purple) contact the dorsomedial lip of the DM and signal through Delta1 (Dll) to transiently activate Notch in the DM; this results in enhanced myogenesis at the expense of Pax7-positive progenitors in the epithelium. Migrating NC cells fated to become Schwann cells (green) along peripheral nerves signal through Nrg1/ErbB3 to the central and hypaxial DM and myotome (pink) to maintain the progenitor state while inhibiting myogenic differentiation. Stippled grey lines separate the NT in halves to illustrate different processes in each. See text for details and references. Abbreviations: No, notochord; Scl, sclerotome.
